# HLF (HLF transcription factor, PAR bZIP family member)

Organism: Homo sapiens
Source: CollecTRI2
Regulator class: DNA-binding transcription factor
Content: signed links from curated resources and from text mining of abstracts (ExTRI2); counts in brackets are statements of an increase or a decrease

Activated targets (31):
- ABCA4 (ATP binding cassette subfamily A member 4): ExTRI2; PMID 36566289
- ABCB1 (ATP binding cassette subfamily B member 1): ExTRI2, GEREDB, NTNU Curated (2 up, 0 down); PMID 18773899, 31472126
- ADAM10 (ADAM metallopeptidase domain 10): ExTRI2 (2 up, 0 down); PMID 28079060
- BIRC5 (baculoviral IAP repeat containing 5): NTNU Curated (3 up, 0 down); PMID 19887369
- CD33 (CD33 molecule): ExTRI2; PMID 20147975
- CTNNB1 (catenin beta 1): ExTRI2; PMID 36958694
- DBP (D-box binding PAR bZIP transcription factor): ExTRI2, TRRUST, DoRothEA_A (4 up, 0 down); PMID 9571207
- EPO (erythropoietin): ExTRI2; PMID 9113979, 12606578
- F8 (coagulation factor VIII): NTNU Curated; PMID 10073576
- F9 (coagulation factor IX): ExTRI2 (2 up, 0 down); PMID 10073576
- GGT1 (gamma-glutamyltransferase 1): ExTRI2 (2 up, 0 down); PMID 34991659
- HIF1A (hypoxia inducible factor 1 subunit alpha): ExTRI2 (3 up, 0 down); PMID 18239067, 32637414
- IL17A (interleukin 17A): ExTRI2; PMID 35286948
- IL2 (interleukin 2): ExTRI2; PMID 24520300
- ITGAL (integrin subunit alpha L): ExTRI2 (2 up, 0 down); PMID 10483875
- JUN (Jun proto-oncogene, AP-1 transcription factor subunit): ExTRI2 (3 up, 0 down); PMID 31118247
- LMO2 (LIM domain only 2): ExTRI2, GEREDB (2 up, 0 down); PMID 12609830, 21072044
- MIR132 (microRNA 132): ExTRI2; PMID 27522003
- NFIC (nuclear factor I C): ExTRI2; PMID 29166614
- NGF (nerve growth factor): ExTRI2; PMID 7762443
- PIWIL2 (piwi like RNA-mediated gene silencing 2): ExTRI2; PMID 28545024
- RET (ret proto-oncogene): ExTRI2; PMID 29434956
- SLC9A7 (solute carrier family 9 member A7): ExTRI2 (4 up, 0 down); PMID 38215552
- TCF3 (transcription factor 3): ExTRI2; PMID 9742120
- TGFB1 (transforming growth factor beta 1): ExTRI2 (3 up, 0 down); PMID 35286948, 21832946
- TLE2 (TLE family member 2, transcriptional corepressor): GEREDB; PMID 11486032
- TLE6 (TLE family member 6, subcortical maternal complex member): GEREDB; PMID 11486032
- TNS1 (tensin 1): ExTRI2 (2 up, 0 down); PMID 37712764
- TSHB (thyroid stimulating hormone subunit beta): ExTRI2; PMID 21129973
- VEGFA (vascular endothelial growth factor A): ExTRI2, NTNU Curated (3 up, 1 down); PMID 9113979, 10813585, 24520300, 9398602
- YAP1 (Yes1 associated transcriptional regulator): ExTRI2; PMID 37709768

Repressed targets (29):
- ALB (albumin): ExTRI2; PMID 16415506
- APAF1 (apoptotic peptidase activating factor 1): ExTRI2; PMID 27342975
- BAX (BCL2 associated X, apoptosis regulator): ExTRI2 (1 up, 1 down); PMID 21834714
- BCL2 (BCL2 apoptosis regulator): ExTRI2 (1 up, 2 down); PMID 21072044, 16188236, 21834714
- BRCA1 (BRCA1 DNA repair associated): ExTRI2; PMID 27894958
- CAT (catalase): ExTRI2; PMID 22274938
- CRP (C-reactive protein): ExTRI2 (0 up, 2 down); PMID 24189260, 25124544
- CXCL8 (C-X-C motif chemokine ligand 8): ExTRI2 (0 up, 2 down); PMID 24228808
- DNAH8 (dynein axonemal heavy chain 8): ExTRI2; PMID 27139463
- FAS (Fas cell surface death receptor): ExTRI2 (1 up, 1 down); PMID 21834714
- ICAM1 (intercellular adhesion molecule 1): ExTRI2; PMID 11083760
- IFNG (interferon gamma): ExTRI2 (1 up, 2 down); PMID 25124544, 24520300, 24189260
- IL10 (interleukin 10): ExTRI2; PMID 24189260
- IL1B (interleukin 1 beta): ExTRI2 (1 up, 3 down); PMID 25124544, 35286948, 24189260, 31702539
- IL4 (interleukin 4): ExTRI2; PMID 24520300
- IL6 (interleukin 6): ExTRI2 (2 up, 4 down); PMID 25124544, 28754776, 10992490, 35286948, 24189260, 31702539
- ITLN1 (intelectin 1): ExTRI2; PMID 11747454, 24228808
- MCPH1 (microcephalin 1): ExTRI2; PMID 27894958
- MMP1 (matrix metallopeptidase 1): ExTRI2 (1 up, 1 down); PMID 36167912
- MPO (myeloperoxidase): ExTRI2 (1 up, 2 down); PMID 24189260, 25124544, 35286948
- NOS2 (nitric oxide synthase 2): ExTRI2 (1 up, 3 down); PMID 24189260, 25124544, 35286948, 31702539
- PTGES2 (prostaglandin E synthase 2): ExTRI2; PMID 24875618
- RUNX1 (RUNX family transcription factor 1): TRRUST, TFactS, DoRothEA_A (0 up, 2 down); PMID 11486032
- SELE (selectin E): ExTRI2; PMID 11083760
- SH2D1A (SH2 domain containing 1A): ExTRI2; PMID 35286948
- SNAI2 (snail family transcriptional repressor 2): ExTRI2; PMID 12398892
- TLR4 (toll like receptor 4): ExTRI2; PMID 29393509
- TNF (tumor necrosis factor): ExTRI2 (2 up, 2 down); PMID 25124544, 35286948, 24520300, 24189260
- TTK (TTK protein kinase): ExTRI2 (0 up, 2 down); PMID 27522003

Targets with no sign in the literature, given a positive sign by the database's default rules (16):
- MYC (MYC proto-oncogene, bHLH transcription factor): ExTRI2; PMID 31735627
- AVPR2 (arginine vasopressin receptor 2): ExTRI2; PMID 19805330
- FZD4 (frizzled class receptor 4): ExTRI2; PMID 36958694
- SRPX2 (sushi repeat containing protein X-linked 2): ExTRI2; PMID 19065654
- AXL (AXL receptor tyrosine kinase): ExTRI2; PMID 29434956
- AQP2 (aquaporin 2): ExTRI2; PMID 19805330
- CDKN1C (cyclin dependent kinase inhibitor 1C): ExTRI2; PMID 31076446
- HES1 (hes family bHLH transcription factor 1): ExTRI2; PMID 31076446
- KDR (kinase insert domain receptor): TFactS
- FOXQ1 (forkhead box Q1): ExTRI2; PMID 36958694
- ACTA1 (actin alpha 1, skeletal muscle): ExTRI2; PMID 25849331
- AQP4 (aquaporin 4): ExTRI2; PMID 19805330
- SCNN1A (sodium channel epithelial 1 subunit alpha): ExTRI2; PMID 19805330
- PCNA (proliferating cell nuclear antigen): ExTRI2; PMID 26400493
- PER2 (period circadian regulator 2): ExTRI2; PMID 23496259
- FLT1 (fms related receptor tyrosine kinase 1): TFactS
